A human signalling or metabolic network element (an asterisk marks a variant)

## Definition
E2A-PBX1 => WNT16

## Steps
Step 1: E2A-PBX1 (TCF3*, PBX1*) induces expression of WNT16.

## Variants
6929v1 (E2A-PBX1)  E2A-PBX1 fusion
5087v1 (E2A-PBX1)  E2A-PBX1 fusion

## Genes
TCF3; transcription factor 3 (GeneID 6929)
PBX1; PBX homeobox 1 (GeneID 5087)
WNT16; Wnt family member 16 (GeneID 51384)

The network described above: E2A-PBX1 fusion to transcriptional activation
KEGG network element N00117, Homo sapiens
Type: Variant

## Network maps
Transcription (cancer) (nt06240)

## Diseases
B-cell acute lymphoblastic leukemia (H00001)

## References
McWhirter JR et al. Oncogenic homeodomain transcription factor E2A-Pbx1 activates a novel WNT gene in pre-B acute lymphoblastoid leukemia. Proc Natl Acad Sci U S A 96:11464-9 (1999) PMID:10500199
